heptaprenyl diphosphate biosynthesis

Organisms with evidence: Allochromatium vinosum, Bacillus alcalophilus, Bacillus amyloliquefaciens, Bacillus badius, Bacillus cereus, Bacillus circulans, Bacillus coagulans, Bacillus firmus, Bacillus licheniformis, Bacillus megaterium, Bacillus psychrosaccharolyticus, Bacillus pumilus, Bacillus racemilacticus, Bacillus subtilis, Bacillus thuringiensis, Brochothrix thermosphacta, Chlorobaculum thiosulfatiphilum, Desulfotomaculum nigrificans, Desulfuromonas acetoxidans, Exiguobacterium acetylicum, Flexibacter elegans, Geobacillus stearothermophilus, Listeria grayi, Pimelobacter simplex, Psychrobacillus insolitus, Sporolactobacillus inulinus, Sporosarcina ureae, Staphylococcus aureus, Staphylococcus capitis, Staphylococcus cohnii, Staphylococcus epidermidis, Staphylococcus haemolyticus, Staphylococcus hominis, Staphylococcus saprophyticus, Staphylococcus simulans, Staphylococcus warneri, Thermoplasma acidophilum, [Bacillus] aminovorans, [Brevibacterium] halotolerans
Source: MetaCyc

Reaction steps:
1. (2E,6E)-farnesyl diphosphate + 4 isopentenyl diphosphate => all-trans-heptaprenyl diphosphate + 4 diphosphate (EC 2.5.1.30; TRANS-HEXAPRENYLTRANSTRANSFERASE-RXN)
   enzyme: heptaprenyl diphosphate synthase [Bacillus subtilis], encoded by hepS (BSU22760) + hepT (BSU22740); activated by Mg2+ (allosteric)

Genes (2): hepS, hepT

Identifier: PWY-5807
Pathway class: All-trans Polyprenyl Diphosphate Biosynthesis
Part of: superpathway of menaquinol-7 biosynthesis
Linked pathways: (2E,6E)-farnesyl diphosphate -> trans, trans-farnesyl diphosphate biosynthesis
Expected taxonomic range: Eukaryota; Bacteria; Archaea
References: PMID 7022156

Summary:
In this pathway multiple units of isopentenyl diphosphate (IPP) undergo a series of polymerizations to form a polyisoprenoid chain.

The sequential addition of isoprenyl units to (2E,6E)-farnesyl diphosphate is performed by polyprenyl diphosphate synthase enzymes such as the Escherichia coli enzyme octaprenyl diphosphate synthase.

Additional isoprenoid units are added to a maximal length that is determined by the specific enzyme. Most organisms generate polyprenyl chains of predominantly one length. Once completed, the polyprenyl chain is incorporated into other molecules, such as quinones. The enzyme that attaches the polyprenyl chain to the quinone precursor molecule does not have a preference towards a particular length. Thus, the length of the polyprenyl chain in the mature quinone molecule is determined by the predominant polyprenyl diphosphate synthase enzyme of the organism.

In most organisms there is one type of a predominant quinone, with a specific polyprenyl chain length. However, most organisms also have minor amounts of quinones with a different polyprenyl chain length.

Organisms whose main quinone contains a chain of 7 isoprenyl units include some Gram-negative bacteria (for example, the gliding bacterium Flexibacter elegans and the phototroph Allochromatium vinosum strain D), but mostly Gram-positive bacteria, such as many members of the Bacillus, Staphylococcus and Listeria genera. For a review detailing the polyprenyl chain length in different bacteria, see [PMID 7022156].
